A glycan

Properties:
Mass: 2500.3 (Asn)
Composition: (Gal)4 (GlcNAc)6 (LFuc)1 (Man)3 (Asn)1

Name of this glycan: (Gal)4 (GlcNAc)6 (LFuc)1 (Man)3 (Asn)1
KEGG glycan G01238
